Regulated operon: sspC
Organism: Bacillus subtilis 168
Source: DBTBS 4.1

Genes
Genes Synonyms Direction Genome position Function COG ID
sspC
+ 2156239..2156457

sspA-BAC  

Operon evidence: Northern blotting (0.29 kb transcript)
Reference: Connors S & Setlow R (1985)

Promoters

Binding factor Regulation Location Absolute position Binding seq.(cis-element) Experimental evidence
SigG Promoter -39:+7 2156160..2156205 GCGTGTATAAATTAAAATAATCTCTCCATAATATGATTCAAACAAG Nicholson WL, et al. (1989): nuclease protection, RO

Terminator

Terminator sequence Absolute position Position from stop codon Free energy [kcal/mol] Downstream of
TTTATGAGGGGGATAATTCCCCTCTCTTTTTTAAGTCTTCT
     >>>>>>>>   <<<<<<<<
2156463..2156481
6..24
-14.7
sspC
